Category: fibulin
Organism: Homo sapiens
Source: Matrisome, functional category of intercellular communication
Parent category: ecm

Members (8):
, EFEMP1, EFEMP2, FBLN1, FBLN2, FBLN5, FBLN7, HMCN1